Vitamin B6 metabolism in an unnamed organism
Subsystem of hp26695 (BioModels MODEL2404260001), a genome-scale metabolic model of an unnamed organism. It holds 1 reaction and 1 gene.
The model assigns no subsystems; reactions are grouped by the KEGG pathway of their KEGG reaction, so a group may be only a fragment of its pathway.

reaction | equation | compartment | EC | gene rule | PMID
Pyrodoxine-5-phosphate synthase c | 3-Amino-2-oxopropyl phosphate + 1-deoxy-D-xylulose 5-phosphate => Pyridoxine 5'-phosphate + Phosphate + H+ + 2 H2O | cytosol | 2.6.99.2 | pdxJ | -